NEUROD1 (neurogenic differentiation 1)
Signalling relations curated in SPIKE. Organism: Homo sapiens.

- Upstream: ZFHX3 activates (+) NEUROD1 by transcription regulation [Jung 2005, PMID 16251211]
- Upstream: INSM1 regulates (effect not stated) NEUROD1 by transcription regulation [Breslin 2003, PMID 12890672] [Liu 2006, PMID 16569215]
- Downstream: NEUROD1 activates (+) CDKN1A by transcription regulation [Jung 2005, PMID 16251211]
- Downstream: NEUROD1 activates (+) NTRK2 by transcription regulation [Jung 2005, PMID 16251211]
- Interacts with: PITX1 (IP) [PMID 16189514]; CALM2 (IP) [PMID 16189514]; HAP1 (IP) [PMID 16713569]; GATA3 [PMID 15003631]; CALM3 (IP) [PMID 16189514]; CALM1 (IP) [PMID 16189514]